Signaling by NOTCH4

Organism: Homo sapiens
Source: Reactome R-HSA-9013694; GO: Notch signaling pathway (GO:0007219)

Parent pathway: Signaling by NOTCH
Child pathways:
- NOTCH4 Intracellular Domain Regulates Transcription
- NOTCH4 Activation and Transmission of Signal to the Nucleus
- Negative regulation of NOTCH4 signaling

The NOTCH4 gene locus was discovered as a frequent site of insertion for the proviral genome of the mouse mammary tumor virus (MMTV) (Gallahan and Callahan 1987). MMTV-insertion results in aberrant expression of the mouse mammary tumor gene int-3, which was subsequently discovered to represent the intracellular domain of Notch4 (Robbins et al. 1992, Uyttendaele et al. 1996).
NOTCH4 is prevalently expressed in endothelial cells (Uyttendaele et al. 1996). DLL4 and JAG1 act as ligands for NOTCH4 in human endothelial cells (Shawber et al. 2003, Shawber et al. 2007), but DLL4- and JAG1-mediated activation of NOTCH4 have not been confirmed in all cell types tested (Aste-Amezaga et al. 2010, James et al. 2014). The gamma secretase complex cleaves activated NOTCH4 receptor to release the intracellular domain fragment (NICD4) (Saxena et al. 2001, Das et al. 2004). NICD4 traffics to the nucleus where it acts as a transcription factor and stimulates expression of NOTCH target genes HES1, HES5, HEY1 and HEY2, as well as VEGFR3 and ACTA2 (Lin et al. 2002, Raafat et al.2004, Tsunematsu et al. 2004, Shawber et al. 2007, Tang et al. 2008, Bargo et al. 2010). NOTCH4 signaling can be downregulated by AKT1 phosphorylation-induced cytoplasmic retention (Ramakrishnan et al. 2015) as well as proteasome-dependent degradation upon FBXW7-mediated ubiquitination (Wu et al. 2001, Tsunematsu et al. 2004).
NOTCH4 was reported to inhibit NOTCH1 signaling in-cis, by binding to NOTCH1 and interfering with the S1 cleavage of NOTCH1, thus preventing production of functional NOTCH1 heterodimers at the cell surface (James et al. 2014).
NOTCH4 is involved in development of the vascular system. Overexpression of constitutively active Notch4 in mouse embryonic vasculature results in abnormal vessel structure and patterning (Uyttendaele et al. 2001). NOTCH4 may act to inhibit apoptosis of endothelial cells (MacKenzie et al. 2004).
Expression of int-3 interferes with normal mammary gland development in mice and promotes tumorigenesis. The phenotype of mice expressing int-3 in mammary glands is dependent on the presence of Rbpj (Raafat et al. 2009). JAG1 and NOTCH4 are upregulated in human ER+ breast cancers resistant to anti-estrogen therapy, which correlates with elevated expression of NOTCH target genes HES1, HEY1 and HEY2, and is associated with increased population of breast cancer stem cells and distant metastases (Simoes et al. 2015). Development of int-3-induced mammary tumours in mice depends on Kit and Pdgfra signaling (Raafat et al. 2006) and on int-3-induced activaton of NFKB signaling (Raafat et al. 2017). In head and neck squamous cell carcinoma (HNSCC), high NOTCH4 expression correlates with elevated HEY1 levels, increased cell proliferation and survival, epithelial-to-mesenchymal transition (EMT) phenotype and cisplatin resistance (Fukusumi et al. 2018). In melanoma, however, exogenous NOTCH4 expression correlates with mesenchymal-to-epithelial-like transition and reduced invasiveness (Bonyadi Rad et al. 2016). NOTCH4 is frequently overexpressed in gastric cancer. Increased NOTCH4 levels correlate with activation of WNT signaling and gastric cancer progression (Qian et al. 2015).
NOTCH4 is expressed in adipocytes and may promote adipocyte differentiation (Lai et al. 2013).
During Dengue virus infection, DLL1, DLL4, NOTCH4 and HES1 are upregulated in interferon-beta (INFB) dependent manner (Li et al. 2015). NOTCH4 signaling may be affected by Epstein-Barr virus (EBV) infection, as the EBV protein BARF0 binds to NOTCH4 (Kusano and Raab-Traub 2001).
Evidence (PubMed): 26387946, 25740432, 25041739, 11518718, 11119607, 20161710, 11344305, 12386158, 1312643, 29146722, 8681805, 14701863, 15123653, 18836481, 24667410, 23237809, 18239137, 17948123, 11585921, 26801977, 25511451, 3023708, 15531924, 12814948, 29057904, 14672936, 16878155

Members (sub-pathways included) (72): ACTA2, ADAM10, ADRM1, AKT1, APH1A, APH1B, CREBBP, CUL1, DLL4, EP300, FBXW7, FLT4, HES1, HES5, HEY1, HEY2, JAG1, KAT2A, KAT2B, MAML1, MAML2, MAML3, MAMLD1, NCSTN, NOTCH1, NOTCH2, NOTCH4, PSEN1, PSEN2, PSENEN, PSMA1, PSMA2, PSMA3, PSMA4, PSMA5, PSMA6, PSMA7, PSMB1, PSMB2, PSMB3, PSMB4, PSMB5, PSMB6, PSMB7, PSMC1, PSMC2, PSMC3, PSMC4, PSMC5, PSMC6, PSMD1, PSMD11, PSMD12, PSMD13, PSMD14, PSMD2, PSMD3, PSMD6, PSMD7, PSMD8, RBPJ, RBX1, RPS27A, SEM1, SKP1, SMAD3, SNW1, TACC3, UBA52, UBB, UBC, YWHAZ